4-[1-methyl-2-(5-hydroxy)pyrrolidinyl]-3-oxobutanoate (cpd47033) in ModelSEED biochemistry

formula C9H15NO4, charge 0, mass 201.222; SMILES C[NH+]1C(O)CCC1CC(=O)CC(=O)[O-]; InChIKey IUAXCSJHGHJUCG-UHFFFAOYSA-N

MetaCyc CPD-25212

Formed in:
- O2 + Reduced flavin + 4-(1-methyl-2-pyrrolidinyl)-3-oxobutanoate <=> H2O + H+ + Flavin + 4-[1-methyl-2-(5-hydroxy)pyrrolidinyl]-3-oxobutanoate (rxn59111)
- H2O + 4-(1-methyl-2-delta1-pyrrolidinyl)-3-oxobutanoate => 4-[1-methyl-2-(5-hydroxy)pyrrolidinyl]-3-oxobutanoate (rxn59519)